MNXR204752: reaction in the MetaNetX namespace

Reaction: FADH2 (MNXM1105762) + 3-hydroxyhexadecenoylcoa (MNXM1560268) = FAD (MNXM1364149) + (9Z)-hexadecenoyl-CoA (MNXM1364251) + H2O (WATER)
Not balanced or not checked.
Compounds:
- FADH2 (MNXM1105762; chebi:58307), C27H33N9O15P2, charge -2, SMILES CC1=CC2=C(C=C1C)N(C[C@H](O)[C@H](O)[C@H](O)COP(=O)([O-])OP(=O)([O-])OC[C@H]1O[C@@H](N3C=NC4=C3N=CN=C4N)[C@H](O)[C@@H]1O)C1=C(N2)C(=O)NC(=O)N1
- 3-hydroxyhexadecenoylcoa (MNXM1560268; vmhM:3hdeccoa), C37H62N7O18P3S, charge -4, SMILES CCCCCCCCCCCCC[C@@H](O)CC(=O)SCCN=C([O-])CCN=C([O-])[C@@H](O)C(C)(C)COP(=O)(O)OP(=O)(O)OC[C@@H]1O[C@H](N2C=NC3=C(N)N=CN=C32)[C@@H](O)[C@H]1OP(=O)([O-])[O-]
- FAD (MNXM1364149; chebi:57692), C27H33N9O15P2, charge 0, SMILES CC1=CC2=C(C=C1C)N(C[C@H](O)[C@H](O)[C@H](O)COP(=O)(O)OP(=O)(O)OC[C@H]1O[C@@H](N3C=NC4=C3N=CN=C4N)[C@H](O)[C@@H]1O)C1=NC(=O)NC(=O)C1=N2
- (9Z)-hexadecenoyl-CoA (MNXM1364251; chebi:61540), C37H60N7O17P3S, charge -4, SMILES CCCCCC/C=C\CCCCCCCC(=O)SCCNC(=O)CCNC(=O)[C@H](O)C(C)(C)COP(=O)([O-])OP(=O)([O-])OC[C@H]1O[C@@H](N2C=NC3=C2N=CN=C3N)[C@H](O)[C@@H]1OP(=O)([O-])[O-]
- H2O (WATER; mnx:WATER), H2O, charge 0, SMILES [H]O[H]

The same reaction in each source database:
- VMH FAOXC161C161OHm: Water + Flavin adenine dinucleotide oxidized + Hexadecenoyl-CoA (n-C16:1CoA) => Flavin adenine dinucleotide reduced + 3-hydroxyhexadecenoylcoa
